D-glycero-D-manno-heptose 7-phosphate biosynthesis in Geotalea daltonii (strain DSM 22248 / JCM 15807 / FRC-32) (Geobacter daltonii)

Class: Carbohydrate biosynthesis

Sub-pathway: D-glycero-alpha-D-manno-heptose 7-phosphate and D-glycero-beta-D-manno-heptose 7-phosphate from sedoheptulose 7-phosphate
Step 1 of 1: Phosphoheptose isomerase, gene gmhA (Geob_3483), UniProt B9M5R7, EC 5.3.1.28
  2 D-sedoheptulose 7-phosphate = D-glycero-alpha-D-manno-heptose 7-phosphate + D-glycero-beta-D-manno-heptose 7-phosphate [RHEA:27489]
  Cofactors: Zn(2+)
  Location: Cytoplasm
  Evidence for the pathway: by sequence model
